MNXR182879: N,N-dimethylglycine:electron-transfer flavoprotein oxidoreductase (demethylating)

Reaction: formaldehyde + Reduced electron-transferring flavoprotein + sarcosine = Electron-transferring flavoprotein + N,N-dimethylglycine + H2O
Not balanced or not checked.

The same reaction in each source database:
- ModelSEED rxn39304 (N,N-dimethylglycine:electron-transfer flavoprotein oxidoreductase (demethylating)): H2O + Dimethylglycine + Electron-transferring flavoprotein = Formaldehyde + Sarcosine + Reduced electron-transferring flavoprotein
